Biomarkers and targets of mitochondrial dynamics
Potential biomarkers and targets of mitochondrial dynamics. Liyang Li, et al. Clin Transl Med. 2021 Aug;11(8):e529. PMC8351522, F5

Different lung diseases including chronic obstructive pulmonary diseases (COPD), idiopathic pulmonary fibrosis (IPF), acute lung injury (ALI), ventilator‐induced lung injury (VILI), silica‐induced lung inflammation, and lung cancer (LC) have effects on mitochondria, leading to changes of cell biological function such as cell death, inflammation, senescence, proliferation. A, In COPD, deletion of mitogen‐activated protein kinase 3 (MKK3) could promote mitophagy and oxidative phosphorylation to activate the IL‐10 signaling pathway and inhibit inflammation. B, In other inflammatory pulmonary diseases, mtDNA release was identified to activate downstream signaling pathway including cyclic GMP–AMP synthase (cGAS), stimulator of interferon genes (STING), NOD‐like receptors (NLRP3) inflammasome, and Yes‐associated protein 1 (YAP1) and exert effects on cell senescence, proliferation, and inflammation. C, In lung cancer, genes including mitochondrial deoxyguanosine kinase (DGUOK), Fascin, serine hydroxymethyltransferase 2 (SHMT2), absent in melanoma 2 (AIM2) and potential medications including mtROS inhibitor, phosphoinositide dependent protein kinase (PDK) inhibitor, isoflavone ME‐344 could affect mitochondrial function such as metabolism, mtDNA stability, and integration, ROS generation and mitochondrial dynamics

Automatic matches of the figure's words to Homo sapiens gene names (unchecked): COPD, SHMT2, DGUOK, AIM2, YAP1, NLRP3, IFNG
